MNXR155943: DMoxptn

Reaction: 5-oxopentanoate (MNXM1410) [side 1] = 5-oxopentanoate (MNXM1410) [side 2]
Mass and charge balanced. Transport between compartments.

The same reaction in each source database:
- BiGG DM_oxptn_c (DMoxptn): 5-Oxopentanoate [model boundary] = 5-Oxopentanoate [cytosol]
